mitogen-activated protein kinase 9
Class: enzyme
Family: JNK subfamily
Genes: human MAPK9; mouse Mapk9; rat Mapk9

Ligands:
1. BOS172722 (inhibitor, inhibition; pIC50 7.1; human; PMID 30199249)
2. JNK inhibitor IX (inhibitor, inhibition; pIC50 6.5; human; PMID 17194588)
3. JNK inhibitor VIII (inhibitor, inhibition; pKi 8.4; human; PMID 16759099)
4. JNK-IN-8 (inhibitor, inhibition, family selective; pIC50 7.7; human; PMID 22284361)
5. RGB-286638 (inhibitor, inhibition; pIC50 7.4; human; PMID 23807770)
6. SP600125 (inhibitor, inhibition; pIC50 7.4; human; PMID 11717429)
7. YL5084 (inhibitor, irreversible inhibition; pIC50 7.2; human; PMID 36826833)
8. compound 20 [PMID: 30998356] (inhibitor, inhibition; pIC50 7.2; human; PMID 30998356)
9. compound 25c [PMID: 36649216] (inhibitor, inhibition; pIC50 5.0; human; PMID 36649216)
10. pamapimod (inhibitor, inhibition; pKd 7.8; human; PMID 21375264)
11. tanzisertib (inhibitor, inhibition; pIC50 8.1; human; PMID 22244937)